Corral2021 - Interplay between SMAD2 and STAT5A regulating IL-17A/F expression in Th cells. (SBML model, repository sybila/biodivine-boolean-models) (part 1 of 2)

IL-17A and F are critical cytokines in anti-microbial immunity but also contribute to auto-immune pathologies. Recent evidence suggests that they may be differentially produced by T-helper (Th) cells but the underlying mechanisms remain unknown. To address this question, a logical model containing 82 components and 136 regulatory links was developed and calibrated with original flow cytometry data using naive CD4+ T cells in conditions inducing either IL-17A or F. Model analyses led to the identification of the transcription factors NFAT2A, STAT5A and Smad2 as key components explaining the differential expression of IL-17A and IL-17F, with STAT5A controlling IL-17F expression, and an interplay of NFAT2A, STAT5A and Smad2 controlling IL-17A expression.


Species
- IL1_In: levels 0-1; fixed; hgnc 5992. Interleukin 1 beta [1]. External source of IL-1.
- IL12_In: levels 0-1; fixed; hgnc 5970. Interleukin 12B (p40) [1]. External source of IL-12.
- IL23_In: levels 0-1; fixed; hgnc 15488. Interleukin 23 subunit alpha [1]. External source of IL-23.
- TGFB_In: levels 0-1; fixed; UniProt P01137 TGFB1. Transforming growth factor beta-1, TGFB [1]. External source of TGFB.
- IL6_Aut: levels 0-1; hgnc 6018. Interleukin 6 [1]. Internal source of IL-6 produced by the cell. Experimental validation data. A novel role for the phosphatidylinositol 3-kinase/AKT pathway in mediating induction of interleukin-6 (IL-6) in response to IL-1 is reported in [2]. Pharmacological inhibition of phosphatidylinositol 3-kinase (PI3K) inhibited IL-6 mRNA and protein production.
- STAT1: levels 0-1; hgnc 11362; UniProt P42224 STAT1. STAT1, signal transducer and activator of transcription 1, Transcription factor [1] [2]. STAT1 is activated by IL12, STAT1 is tyrosine phosphorylated in response to IL12 in PHA-activated human T cells, Figure 1, (Functional data in human cells) [3]. In STAT3-depleted cells, interleukin IL-6 acquired the capacity to induce apoptosis, correlating with prolonged STAT1 activation and the induction of major histocompatibility complex (MHC) class I expression [4].
- Tbet: levels 0-1; hgnc 11599; UniProt Q9UL17 TBX21. Tbet, T-box 21, TBX21 gene [1]. Tbet is the master Transcription Factor of Th1 lineage [2]. Auto-activated: Fig 5 (Binding and functional data in mice model) [3]. Activated by STAT1: Fig 2 (Functional data in mice model) [4]. NFAT, AP1 and NFKB in combination with STAT1 binds to the TBX21 promoter, Fig 2 [5]. Tbet is inhibited by Blimp1. Blimp1 binds directly at multiple sites in TBX21, Figure 1 (binding data in mice model) [6]. Tbet is inhibited by RUNX1. Overexpression of Runx1 was sufficient to reverse the inhibitory effects of Tbet on IL17A production by Th17 cells, Figure 6 (Functional da
- IFNg: levels 0-1; hgnc 5438; UniProt P01579 IFNG. Interferon gamma [1]. Interferon gamma secreted by the cell [2]. Tbet and Runx3 cooperate to activate IFNg: Figure 2 and 3, (Binding and functional data in mice model) [3]. Activated by STAT4: Figure 3A (functional data in mice model); Fig 4B and S4 (Binding data) [5]. Activated by NFAT: Figure 1 (Functional data in mice model) [6]. AP1 and STAT4 form a complex that exhibits a stronger force of INFgamma promoter that free alone, Figure 4 and 5 (binding data in mice cell line) [7]. STAT1 binds to IFNg gene and induces its transcription, Figure 2 [8]. Eomes directly up-regulates IFNg expression,
- IL12RB1: levels 0-1; hgnc 5971; UniProt P42701 IL12RB1. Interleukin 12 receptor subunit beta 1[1]. IL2RB1 is a subchain of the IL-12 and IL-23 receptors [2]. We consider the constituvely expression of IL12RB1.
- IL12RB2: levels 0-1; hgnc 5972; UniProt Q99665 IL12RB2. Interleukin 12 receptor subunit beta 2 [1]. IL12RB2 is a subchain of the IL-12 receptor [2]. We consider the constituvely expression of IL12RB2.
- IL12R: levels 0-1. Activated by its subchain(s) IL12RB1, IL12RB2 and by its associated cytokine(s) (external IL12).
- STAT4: levels 0-1; hgnc 11365; UniProt Q14765 STAT4. STAT4, Transcription factor. Tyrosine residues on the cytoplasmic segment of the IL-12RB2 chain are involved in STAT4 tyrosine phosphorylation, Figure 3 (Functional data in mice model and human cells) [4].
- IL1RAP: levels 0-1; hgnc 5995; UniProt Q9NPH3 IL1RAP. Interleukin 1 receptor accessory protein [1]. IL1RAP is a subchain of IL-1, IL-33 and IL-36 receptors [2]. We consider the constituvely expression of IL1RAP.
- IL1R1: levels 0-1; hgnc 5993; UniProt P14778 IL1R1. Interleukin 1 receptor type 1[1]. IL1R1 is a subchain of IL-1 receptor [2]. STAT5A activates IL1R1, is a prediction of Yosef' model, Supplementary material No. 5 (No experimental validation) [3]. Yosef´model is based on diverse databases including mice, rat and human information like TRED, MSigDB 3.0.
- STAT3: levels 0-1; hgnc 11364; UniProt P40763 STAT3. STAT3, signal transducer and activator of transcription 3, transcription factor [1] [2]. Activated by IL23R: Figure 6A (functional data in Kit225 cells) [3]. Activated by IL1R: Figure 4 (functional data in mice model) [4]. IRAK1, a downstream component of IL1R signaling path is mainly involved in STAT3 activation, Figure 3, [5]. Activated by AP1 and NFKB. PKCO mediated activation of AP-1 and NF-kB for stimulation of the Stat3 promoter, Figure 5 (Functional data in mice model) [6]. It is activated by IL6-gp130 signaling, Figure 1 [7].
- IL21: levels 0-1; hgnc 6005; UniProt Q9HBE4 IL21. IL21, Interleukin [1]. IL21 secreted by the cell [2]. NFAT together with STAT3 and c-MAF activates the transcription of IL21, Figure 4 [3].
- IL17A: levels 0-1; hgnc 5981; UniProt Q16552 IL17A. Interleukin IL17A [1]. IL17A secreted by the cell [2]. Is activated by STAT3, Figure 1 (Functional data in mice models) [3]. It is activated by AHR, Figure2 (Functional data in mice model) [4] . RORGt in combination with AP1 and IRF4 binds to the IL17 promoter region to induce transcription; Figure 4 [5]. Blimp1 colocalize with RORGt and STAT3 at IL17A/F loci to enhance their expression. With T cells from the dLNs of mice was demostrated that Blimp1-deficient IL17 producers were not able to co-express GM-CSF and IFN, Figure 2E (Functional data in mice model) [6]. IL17A expression is not afecte
- IL17F: levels 0-1; hgnc 16404; UniProt Q96PD4 IL17F. IL17F, Interleukin [1]. IL17F secreted by the cell [2]. Is activated by STAT3, Figure 1 (Functional data in mice models) [3]. STAT4 is required for IL-17 production in response to IL-23 plus IL-18, Figure 5 (Functional data in mice model) [3] . It is activated by AHR, Figure2 (Functional data in mice model) [4] and Figure [8]. RORGt in combination with AP1, NFAT, IRF4 binds to the IL17 promoter region to induce transcription, Figure 4 [5]. Blimp1 colocalize with RORGt and STAT3 at IL17A/F loci to enhance their expression. With T cells from the dLNs of mice was demostrated that Blimp1-deficient
- RORGt: levels 0-1; hgnc 10260; UniProt P51449 RORC. RORGt, RAR related orphan receptor C, Transcription factor [1] [2]. Runx1 induces Rorc expression, Figure 6 (Expression and functional data in mice model) [3]. RORGt is inhibited by Tbet. Tbet interacts with the transcription factor Runx1 and this interaction blocked Runx-1mediated transactivation of Rorc (Functional data in mice model) [3]. To simplify it has been decided to draw a direct interaction between Tbet and RORgt. Activated by STAT3: Figure 4C (functional data in mice model) [4]. The development of inflammatory Th17 cells require IRF4. IRF4 mediates STAT3 and RORGt expression, Figur
- TCR: levels 0-2. T-cell Receptor. TCR is a molecule found on the surface of T cells, it is responsible to recognizing fragments of antigen as peptides bound to MHC II molecules [1]. The TCR chains all contain immunoreceptor tyrosine-based activation motifs (ITAMs) which are phosphorylated by the Src kinase leukocyte-specific tyrosine kinase (Lck), it is essential to start the intracellular signaling [1]. A high signal strength of TCR is achieved with a high level of MHCII. TCR signaling components have been validated in Human CD4+ T cells.
- IL1R: levels 0-1. Activated by its subchain(s) IL1R1, IL1RAP and by its associated cytokine(s) (external IL1).
- CD28: levels 0-1; hgnc 1653; UniProt P10747 CD28. CD28, Cluster of Differentiation 28 [1]. CD28 is one of the proteins expressed on T cells that provide co-stimulatory signals required for T cell activation and survival. CD80, expressed on antigen-presenting cells interacts with CD28 to initiate the immune signal [2]. Ligand binding of CD28 induces the phosphorylation of tyrosine-containing sequences in its cytoplasmic tail by Scr-family kinases like Lck and subsequently induces its activation [3]. Validation in Human CD4+ T cell.
- LCK: levels 0-1; hgnc 6524; UniProt P06239 LCK. Lck, lymphocyte-specific protein tyrosine kinase [1], [2]. It has been proposed that ligand engagement by the TCR activates the Scr kinase Lck, which in turns phosphorylates the TCR [3]. A significant proportion of Lck in the cell constitutively associates with the coreceptor CD4. Because CD4 also interacts with MHC molecules, CD4 recruits Lck to regions that contain TCR complex, allowing the Lck activation [4]. Validation in Human CD4+ T cell.
- CD4: levels 0-1; fixed; hgnc 1678; UniProt P01730 CD4. CD4 molecule, Cluster of Differentiation 4 [1]. Glycoprotein found on the surface of immune cells such T helper cells. CD4 is a coreceptor of the TCR and assits the latter in communicating with antigen-presenting cells [2].
- ZAP70: levels 0-1; hgnc 12858; UniProt P43403 ZAP70. ZAP70, Zeta-chain-associated protein kinase 70 [1]. Phosphorylated ITAMS (of TCR) recruit the Syk family kinase Zap70 via Src-homology-2 SH2-domain interactions [2] [3]. Lck activates and phosphorylates Zap70, after which it can transautophosphorylate and activate other vicinal Zap70 molecules [4]. Validation in Human CD4+ T cell.
- LAT: levels 0-1; hgnc 18874; UniProt O43561 LAT. Lat, Linker of Activated T cells [1] Lat is activated by Zap70 [2] [3].
- VAV: levels 0-1; UniProt P15498 VAV1. VAV, Guanine Nucleotide Exhange Factor [1], VAV is activated by ZAP70, the VAV site (Y315) in ZAP70 is critical for antigen receptor-mediated signal transduction [2]. CD28 signaling is dependent on VAV/Slp6 complex formation and induces membrane localization of these complexes. CD28 can cooperate with VAV/SLP-76 adaptors to upregulate interleukin 2/4 transcription independently of TCR ligation [3]. LAT induces the recruitment of VAV to LAT complex [4].
- PI3K: levels 0-2. PI3K, Phosphoinositide 3 kinase class IA Class IA PI3Ks are activated by T cell receptor and TCR signaling downstream components, such as by Ras [1]. CD28 provides T-cell costimulation and enhances PI3K activity at the immune synapse [2]. We suppose that PI3K has a high level when TCR achieve high strength (level 2 also). Validation in Human CD4+ T cell. A novel role for the phosphatidylinositol 3-kinase/AKT pathway in mediating induction of interleukin-6 (IL-6) in response to IL-1 is reported in [3]. Pharmacological inhibition of phosphatidylinositol 3-kinase (PI3K) inhibited IL-6 mRNA and pr
- SOS: levels 0-1; UniProt Q07889 SOS1. SOS, Son of Sevenless [1] It is recruited by LAT through GRB2-related adapter protein, in other words, the activation of SOS requires of LAT [2]. CD28 binds the SOS exchange factor and activates it [3].
- PLCG: levels 0-1; hgnc 9065. PLCG, Phospholipase C, gamma 1[1], The LAT-Slp76 complex acts as a platform for the recruitment of signaling effectors, one of the most important is PLCG, which interacts directly with both LAT and Slp6 [2].
- RAC: levels 0-1. RAC, Rho family of GTPases small signaling G proteins, It is induced by VAV [1].
- PIP2: levels 0-1; fixed. PIP2, phosphatydylinositol-4-5-bisphosphate. PIP2 is a negatively charged lipid that, it has a well-established role in the generation of second messengers in T cells signaling pathways [1]
- PTEN: levels 0-1; hgnc 9588. PTEN, Phosphatase and tensin homolog [1], Indirectly, we suggest that FOXP3 induces the expression and activation of PTEN. During Treg induction, PTEN function is maintained through the stabilization of PTEN mRNA transcription and sustained protein levels [2].
- PIP3: levels 0-1. PIP3, phosphatidylinositol-3,4,5-triphosphate. PI3K phosphorylates PIP2 to form PIP3 on the inner membrane of the cell, thus initiating the downstream signaling components, in other words, to activate PIP3, the presence of PI3K (PI3K in a high level or PI3K in a low level but without the presence of PTEN) and PIP2 is necessary [1]. PTEN inhibits PI3K pathway, PTEN dephosphorylates PIP3 [1].
- IP3: levels 0-1. IP3, Inositol triphosphate , Diffusible second messenger, PLCG transduces TCR signals by hydrolyzing PIP2 to yield DAG and IP3. In other words, to obtain active IP3 is necessary the presence of PLCG and PIP2 [1].
- DAG: levels 0-1. DAG, Diacylglycerol, membrane-associated lipid, PLCG transduces TCR signals by hydrolyzing PIP2 to yield DAG and IP3. In other words, the presence of PLCG and PIP2 is necessary to obtain active DAG [1].
- PKCO: levels 0-1. PKC0, Protein Kinase C theta PKC0 is important for T cell activation, proliferation and cytokine production, this isotype is essential in inducing signaling pathways [1]. It is activated by PIP3 through PDK1 [2]. PKC0 is activated by DAG. Upon the initial receptor stimulation, PKC0 is recruited to plasma membrane via membrane-resident DAG binding to its C1 domain [3].
- RAS: levels 0-1. RAS, Small GTPase RAS, DAG activates RAS through RasGRP (RAS guanyl nucleotide-releasing protein) [1]. RAS can also be activated by SOS, which is recruited to LAT via the adaptor molecule Grb2 [1].
- ERK1_2: levels 0-1; UniProt P28482 MAPK1. ERK1_2, Extracellular signal-regulated kinases, related with Mitogen-activated protein kinase 1 [1]. RAS is a crucial activator of MAPK signaling pathway. RAS starts activating C-Raf, followed by MEK and subsequently ERK [2] [3]. The ERK pathway is stimulated by the association of active Ras [3]. Expression of the Itk variant in primary murine T cells induced higher ERK activation and increased calcium flux following TCR stimulation compared with that of wild-type Itk, Figure 5 [4].
- cFOS: levels 0-1; hgnc 3796; UniProt P01100 FOS. c-Fos protein, Fos proto-oncogene, AP-1 transcription factor subunit [1] [2]. It is activated by ERK cascade [3].
- AP1: levels 0-1. AP1, Activator protein 1, Transcription Factor, MAPK signaling cascades stimulate AP1 activity via the upregulation of Fos and Jun transcription and also by direct phosphorylation of the Fos and Jun proteins [1].
- MEKK1: levels 0-1; UniProt Q13233 MAP3K1. MEKK1, Mitogen-activated protein kinase kinase kinase 1, gene MAP3K1 [1]. MEKK1 initiates the JNK and p38 signaling pathway [1]. A subgroup of MAPKKKs including the MEKK family proteins activate the MAPKKs proteins that phosphorylate JNK and p38 downstream. Downstream molecules that are activated by JNK include c-Jun [2]. MEKK1 is activated in response to growth factor stimulation of cells and by expression of activated Ras [3]. MEKK1 is activated by RAC. The JNK and p38 pathways respond to activated Rac in addition to Ras [4].
- TAK1: levels 0-1; hgnc 6859; UniProt O43318 MAP3K7. TAK1, Transforming growth factor beta-activated kinase 1 or mitogen-activated protein kinase kinase kinase 7 MAP3K7 [1] [2]. TAK1 is activated by upstream molecules comprising PKC0 [3]. TAK1 is activated by TRAF6, Figure 4 [4]. TAK1 is involved in the IL1 signaling pathway by activating two kinase cascades; one is a MAPK cascade leading to JNK and c-Jun activation and the other is a kinase cascade composed of NFKB-inducing kinase and IkB kinases (IKK in the model), ultimately leading to NFKB activation [5].
- cJUN: levels 0-1; hgnc 6204; UniProt P05412 JUN. c-Jun protein, Jun proto-oncogene, AP-1 transcription factor subunit [1] [2] c-Jun is activated by JNK cascade through MEKK1 or TAK1 upstream signaling [3], Figure 2 [4].
- NFAT1: levels 0-1; hgnc 7776; UniProt Q13469 NFATC2. NFAT1, Nuclear factor of activated T cells 2 Also named NFATp or NFATc2 [1] [2]. The production of IP3 stimulates the opening of Ca2+-permeable ion channels in the endoplasmic reticulum. This drives in NFAT induction or activation [3].
- NFKB: levels 0-1; UniProt Q00653 NFKB2. NFKB, Nuclear factor NF-kappa-B p100 subunit [1] Under resting conditions, NFKB is sequestred in the cytoplasm by inhibitor of KB (IkB), phosphorylation of IkB by IKK (IkB kinases complex) leads to the degradation of IkB, allowing to NFKB to translocate to the nucleus [2].
- IKK: levels 0-1. IKK, IkB kinases enzyme complex. PKCO induces the activation of several adaptor proteins including IKK [1]. IKK may itself be regulated by additional enzymes like TAK1 Ser/Thr kinase [1].
- cMAF: levels 0-1; UniProt O75444 MAF. c-Maf, Transcription factor Maf [1]. STAT3 binds the c-Maf promoter in CD4T cell to activate c-Maf expression, Figure 8 (Binding data in mice model) [2].
- Myd88: levels 0-1; hgnc 7562; UniProt Q99836 MYD88. Myd88, Myeloid differentiation primary response 88 [1] [2]. Myd88 is recruited to the IL1 receptor complex following IL1 stimulation and acts like an adaptor to bind IRAK, therefore IL1R is a an activator of Myd88, Figure 3 [3].
- IRAK1_4: levels 0-1; hgnc 6112; UniProt P51617 IRAK1; hgnc 17967. IRAK1-4, Interleukin1 receptor-associated kinase 1 [1] [2] and 4 [3] [4]. Myd88 is recruited to the IL1 receptor complex following IL1 stimulation and acts like an adaptor to bind IRAK, therefore Myd88 is an activator of IRAK1-4, Figure 5 [5].
- TRAF6: levels 0-1; hgnc 12036; UniProt Q9Y4K3 TRAF6. TRAF6, TNF receptor associated factor 6 [1] [2]. Autophosphorylated IRAK1-4 interacts with TRAF6, leading to the activation of TRAF6, Figure 3 (Functional data in human cells) [3].
- Blimp1: levels 0-2; hgnc 9346; UniProt O75626 PRDM1. Blimp1, PR domain zinc finger protein 1, Prdm1 gene, [1] [2]. Blimp1 expression in Th17 cells is STAT3 Dependent, Figure 1 (mice model) [3]. Blimp1 is induced by IL12 in a STAT4-dependent manner, Figure 4 (mice model) [4]. Blimp1 Is upregulated by STAT5 (mice model) [5]. Naive CD4+ T cells stimulated under anti-Th1 conditions express higher levels of Blimp1 steady-state mRNA [6]. For this reason, we consider that a high level of Blimp1 is achieved when STAT3 and STA5B are present and not STAT4 (a pro-Th1 TFs).
- RUNX3: levels 0-1; hgnc 10473; UniProt Q13761 RUNX3. RunX3, Runt related transcription factor 3 [1] [2]. Runx3 expression during Th1 differentiation requires Tbet, Figure 1 (Functional data in mice) [3].
- EOMES: levels 0-1; hgnc 3372; UniProt O95936 EOMES. Eomes, Eomesdermin [1] [2]. It was suggested that RunX3 induces IFNg production partly through its upregulation of Eomes expression, Figure 4 (Functional data in mice) [3].
- IRF4: levels 0-1; hgnc 6119; UniProt Q15306 IRF4. IRF4, Interferon Regulatory factor 4 [1] [2]. NF-KB subunits p52 and RelB are transcriptional activators of IRFA, Figure 3. The oncogenic transcription factor IRF4 is regulated by a novel CD30/NFKB positive feedback loop in peripheral T-cell lymphoma (Functional data in clinical samples) [3] . TCR pathway is the major pathway to induce IRF4 in T cells, we suggest that AP1 is an important activator of IRF4 [4].
- AHR: levels 0-1; hgnc 348; UniProt P35869 AHR. AHR, Aryl hydrocarbon receptor, transcription factor [1] [2]. STAT3 regulates basal and cytokine-inducible AHR expression in HepG2 cells, Figure 3 (Binding data) [3].
- MHCII: levels 0-2; fixed. Major Histocompatibility Complex class II, MHCII molecules bind peptide fragments derived from pathogens and display them on the cell surface for recognition by the appropriate T cells through TCR. Subsequently, immune response initiates [1]. The two levels of MHCII refer to strength of interaction with peptide/MHC ligand and how it transmits the information. A high or low strength can be achieved by changing the amount or quality of peptide/MHC ligand [2]. We consider a high strength stimulation of MHCII (=2) to induce the activation of the virtual cell.
- CD80: levels 0-1; fixed; hgnc 1700; UniProt P33681 CD80. CD80, Cluster of Differentiation 80 [1]. Protein found on dendritic cells, activated B cells and monocytes and provides a costimulatory signal necessary for T cell activation and survival [2].
- NFAT2: levels 0-1; hgnc 7775; UniProt O95644 NFATC1. NFAT2, Nuclear factor of activated T cells 1 Also named NFATc or NFATc1 [1] [2]. NFAT activity is regulated by the concentration of intracellular Ca2+. Increases in intracellular Ca2+ lead to the dephosphorylation and nuclear import of NFAT, it means, its activation [3]. The production of IP3 stimulates the opening of Ca2+-permeable ion channels in the endoplasmic reticulum. This drives in NFAT induction or activation [3].
- NFAT4: levels 0-1; hgnc 7777; UniProt Q12968 NFATC3. NFAT4, Nuclear factor of activated T cells 3 Also named NFATx or NFATc3 [1] [2] The production of IP3 stimulates the opening of Ca2+-permeable ion channels in the endoplasmic reticulum. This drives in NFAT induction or activation [3].
- NFAT2A: levels 0-2. NFAT2A, Nuclear factor of activated T cells 1 isoform alpha. Also named NFATc1 alpha, Although the main mode of NFAT regulation is through calcium and calcineurin, NFAT2 is apparently unique in that it is also regulated at the transcriptional level through an autoregulatory loop. The mechanism is isoform specific-only one of the two NFAT2 N-terminal splice variants, NFAT2A, is under the control of an NFAT-dependent inducible promoter. Only when sufficiently high levels of NFAT2 expression are attained would the self-sustaining positive autoregulatory loop function to maintain high levels of NF